PGM2 (Homo sapiens): relations recorded in HumanCyc
The pairs below are inferred automatically from reactions and complexes. Any citations are for those, not for the pair itself.

PGM2 catalyses a step that follows the step catalysed by ADPGK [PMID 2533352]; GDPGP1 [PMID 2533352, 21507950]; PHKA1 [PMID 2533352]; PHKA2 [PMID 2533352]; PHKB [PMID 2533352]; PHKG1 [PMID 2533352]; PHKG2 [PMID 2533352]; TYMP [PMID 1590793, 7284378, 17804405]; UPP1 [PMID 9850074, 17804405]; UPP2 [PMID 12849978, 17804405].
PGM2 catalyses a step that precedes the step catalysed by G6PC1 [PMID 2533352, 8211187]; G6PC2 [PMID 2533352, 14722102]; G6PC3 [PMID 2533352, 12965222]; G6PD [PMID 2533352, 4382012, 4829444, 8119488, 13575411]; GDPGP1 [PMID 2533352, 21507950]; ISYNA1 [PMID 2533352, 4829444, 12941308, 15024000]; PGM2L1 [PMID 2533352]; PRPS1 [PMID 4328836, 8253776, 17804405]; PRPS1L1 [PMID 4328836, 17804405]; PRPS2 [PMID 4328836, 8253776, 17804405]; TKT [PMID 8419340, 17804405]; TKTL1 [PMID 17804405]; TKTL2 [PMID 17804405].